Love-Hate Relationship Between TGFB Signaling and the Immune System During Development and Tumorigenesis
The Love-Hate Relationship Between TGF-β Signaling and the Immune System During Development and Tumorigenesis. Baode Chen, et al. Front Immunol. 2022;13:891268. PMC9204485, F1

Canonical and noncanonical TGF-β signaling. Engagement between TGF-β and its receptor initiates canonical and non-canonical signaling pathways. The mature fragment of TGF-β1 remains associated with latency-associated peptide (LAP) at N-terminal propeptide. LTBPs (latent transforming growth factor β binding proteins) from the extracellular matrix (ECM) form the large latent complex (LLC) with TGF-β in the endoplasmic reticulum. When TGF-β was released and recognized by receptors, it subsequently stimulates the canonical and non-canonical pathways in cells through separate mechanisms. In canonical signaling, which is also called the SMAD-dependent pathway, the receptor activation triggers a cascade of SMAD proteins phosphorylation and translocation into the nucleus, thus promoting the downstream gene expression. While in non-canonical signaling, the receptor ligation leads to SMAD non-dependent pathway activation, including MEK/ERK pathway, AKT pathway, MAPK, and p38 pathways.

Text mining of the figure suggests these Homo sapiens genes: SMAD4, LAP, SMAD2, SMAD3, FURIN, TF, GRB2, TRAF6, MTOR, RHO
Text mining of the figure suggests these Mus musculus genes: Smad4, Smad2, Smad3, Furin, Grb2, ras, Traf6, Mtor, Smad7, Rho
